EC 2.6.1.45: serine-glyoxylate transaminase (BRENDA) (part 1 of 2)
Reaction: L-serine + glyoxylate = 3-hydroxypyruvate + glycine
Class: Transferases > Transferring nitrogenous groups > Transaminases
Synonyms: alanine:glyoxylate aminotransferase, aminotransferase, serine-glyoxylate, L-serine glyoxylate aminotransferase, Os08g0502700, serine-glyoxylate aminotransferase, serine:glyoxylate aminotransferase, SGAT, SGT
BRENDA pathways: glycine metabolism; serine metabolism
KEGG pathways: Alanine, aspartate and glutamate metabolism; Biosynthesis of secondary metabolites; Glycine, serine and threonine metabolism; Glyoxylate and dicarboxylate metabolism; Methane metabolism; Microbial metabolism in diverse environments
MetaCyc pathways: L-serine biosynthesis II; formaldehyde assimilation I (serine pathway); glycine biosynthesis III; photorespiration I; photorespiration II; photorespiration III

Protein in Hyphomicrobium methylovorum: studied in [Hagishita 1996a, Karsten 2001, Karsten 2002, Karsten 2005, Karsten 2009]; GM2, glycine-resistant mutant derived from parent strain KM146 [Izumi 1990, Hagishita 1996b]
Reaction and mechanism in Hyphomicrobium methylovorum: L-serine + glyoxylate = 3-hydroxypyruvate + glycine (ping-pong reaction mechanism) [Izumi 1990, Karsten 2001, Karsten 2002]; L-serine + glyoxylate = 3-hydroxypyruvate + glycine (reaction is catalyzed via the initial formation of an external Schiff base intermediate) [Karsten 2002]
Natural substrates and products in Hyphomicrobium methylovorum: L-serine + glyoxylate -> 3-hydroxypyruvate + glycine (plays essential role in methanol assimilation through serine pathway) [Izumi 1990]; L-serine + glyoxylate -> 3-hydroxypyruvate + glycine (part of the C-1 assimilation pathway) [Karsten 2002]
Substrates and products in Hyphomicrobium methylovorum: L-serine + glyoxylate -> 3-hydroxypyruvate + glycine [Hagishita 1996a, Karsten 2005]; L-serine + 2-oxomalonate -> 3-hydroxypyruvate + 2-aminomalonate [Izumi 1990, Karsten 2001, Karsten 2005]; L-serine + glyoxylate => 3-hydroxypyruvate + glycine (highly specific) [Izumi 1990]; L-serine + glyoxylate => 3-hydroxypyruvate + glycine (no activity with Phe, Arg, Val, Trp, Thr, Met) [Izumi 1990]; L-serine + glyoxylate => 3-hydroxypyruvate + glycine (nearly irreversible, trace amounts of L-serine) [Izumi 1990]; L-serine + glyoxylate => 3-hydroxypyruvate + glycine (no activity with D-serine) [Izumi 1990]; L-serine + glyoxylate => 3-hydroxypyruvate + glycine (no or trace activity with oxaloacetate, 2-oxoglutarate) [Izumi 1990]; L-serine + glyoxylate => 3-hydroxypyruvate + glycine (no activity with Ala, Glu, Gln, His, oxamate, 2-oxo-n-butanoate, 3-methyl-2-oxo-butanoate, 2-methyl-DL-serine, L-serine-O-sulfate, DL-serine hydroxamate, O-phospho-L-serine) [Izumi 1990]; L-serine + glyoxylate => 3-hydroxypyruvate + glycine [Hagishita 1996b]; L-alanine + 2-oxomalonate -> pyruvate + 2-aminomalonate [Karsten 2001]; L-alanine + glyoxylate -> pyruvate + glycine [Karsten 2001]; L-serine + glyoxylate <=> 3-hydroxypyruvate + glycine [Karsten 2009]
Cofactors in Hyphomicrobium methylovorum: pyridoxal 5'-phosphate (required for activity) [Izumi 1990]; pyridoxal 5'-phosphate (a pyridoxal phosphate protein, 4 mol per mol enzyme) [Izumi 1990]; pyridoxal 5'-phosphate [Karsten 2002, Karsten 2005]; pyridoxal 5'-phosphate (contains 1 mol of pyridoxal 5'-phosphate per subunit) [Karsten 2009]
Inhibitors (-) in Hyphomicrobium methylovorum: 3-chloro-L-alanine [Izumi 1990]; AgNO3 (strong inhibition) [Izumi 1990]; cycloserine (weak inhibition) [Izumi 1990]; HgCl2 (strong inhibition) [Izumi 1990]; hydroxylamine [Izumi 1990]; iodoacetamide [Izumi 1990]; KCN (weak inhibition) [Izumi 1990]; MgCl2 (weak inhibition) [Izumi 1990]; not inhibited by NaBH4, 3-chloro-D-alanine, 1,10-phenanthroline, 2,2'-dipyridyl, 8-hydroxyquinoline, EDTA, iodoacetate, FeCl3, AlCl3, CdCl2, CoCl2, NiCl2, CaCl2, NaN3, ZnCl2, PbCl2, LiCl, CuCl2, BaCl2, ascorbate, cysteamine, N-ethylmaleimide [Izumi 1990]; NaF (weak inhibition) [Izumi 1990]; p-chloromercuribenzoate [Izumi 1990]; Penicillamine (weak inhibition) [Izumi 1990]; phenylhydrazine (weak inhibition) [Izumi 1990]; Semicarbazide [Izumi 1990]; beta-chloroalanine (competitive vs. L-alanine, uncompetitive vs. 2-oxomalonate) [Karsten 2001]; oxalate (competitive vs. 2-oxomalonate, uncompetitive vs. L-serine) [Karsten 2001]; D-serine (competitive inhibition with L-serine) [Karsten 2009]
Ki in Hyphomicrobium methylovorum: 0.0036 mM for beta-chloroalanine (pH 8.0) [Karsten 2001]; 0.27 mM for oxalate (pH 8.0) [Karsten 2001]; 1.4 mM for D-serine [Karsten 2009]
KM in Hyphomicrobium methylovorum: 0.23 mM for glyoxylate (pH 7.0, 30°C) [Izumi 1990]; 4.98 mM for L-serine [Izumi 1990]; 0.68 mM for glyoxylate (recombinant enzyme) [Hagishita 1996b]; 3.86 mM for L-serine (recombinant enzyme) [Hagishita 1996b]; 0.28 mM for L-serine (pH 8.0) [Karsten 2001]; 1.13 mM for 2-Oxomalonate (pH 8.0) [Karsten 2001]
Specific activity in Hyphomicrobium methylovorum: 69.5 µmol/min/mg [Izumi 1990]; 72 µmol/min/mg (recombinant enzyme) [Hagishita 1996b]
Localisation in Hyphomicrobium methylovorum: soluble [Izumi 1990]
Subunits in Hyphomicrobium methylovorum: tetramer (4 * 40000, SDS-PAGE) [Izumi 1990]; tetramer (4 * 40000, recombinant enzyme, SDS-PAGE) [Hagishita 1996b]; homotetramer [Karsten 2009]
Molecular weight in Hyphomicrobium methylovorum: 40000 Da (4 * 40000, SDS-PAGE) [Izumi 1990]; 140000 Da (HPLC, gel filtration) [Izumi 1990]; 150000 Da (Sephacryl S-200, gel filtration) [Izumi 1990]; 40000 Da (4 * 40000, recombinant enzyme, SDS-PAGE) [Hagishita 1996b]; 43880 Da (calculated from amino acid sequence) [Karsten 2009]
pH optimum in Hyphomicrobium methylovorum: pI: 6.9 [Izumi 1990]; 8 [Izumi 1990]
Temperature optimum in Hyphomicrobium methylovorum: 40 °C [Izumi 1990]
pH stability in Hyphomicrobium methylovorum: 6-11 (stable for 30 min at 30°C) [Izumi 1990]
Thermal stability in Hyphomicrobium methylovorum: 35 °C (and below, 30 min stable) [Izumi 1990]; 40 °C (30 min, 16% loss of activity) [Izumi 1990]; 45 °C (52% loss of activity after 30 min) [Izumi 1990]; 50 °C (30 min, 93% loss of activity) [Izumi 1990]; 55 °C (30 min, inactivation) [Izumi 1990]
Storage in Hyphomicrobium methylovorum: -20°C, 10 mM phosphate buffer pH 7, 0.1 mM pyridoxal phosphate, 0.1 mM dithiothreitol, 45% v/v glycerol, at least 5 months [Izumi 1990]
Cloning in Hyphomicrobium methylovorum: expression in Escherichia coli [Hagishita 1996b]; expressed in Escherichia coli strain HB101 [Karsten 2005]
Purification in Hyphomicrobium methylovorum: ammonium sulfate, DEAE-Sephacel, phenyl-Sepharose, CM-toyopearl, Cellulofine [Izumi 1990]; recombinant enzyme [Hagishita 1996b]; Ni-NTA column chromatography [Karsten 2005, Karsten 2009]
Names used in Hyphomicrobium methylovorum: serine-glyoxylate aminotransferase [Karsten 2005, Karsten 2009]; SGAT [Karsten 2005, Karsten 2009]

Protein in Arabidopsis thaliana: AGT1 (Q56YA5) (ecotype Landsberg erecta) [Kendziorek 2008]; AGT1 (Q56YA5) [Zhang 2013, Yang 2013, Liepman 2019, Modde 2017]
Natural substrates and products in Arabidopsis thaliana: L-serine + 3-hydroxypyruvate -> 3-hydroxypyruvate + L-serine [Liepman 2019]; L-serine + glyoxylate -> 3-hydroxypyruvate + glycine [Liepman 2019, Modde 2017]; L-serine + pyruvate -> 3-hydroxypyruvate + L-alanine [Liepman 2019]
Substrates and products in Arabidopsis thaliana: L-alanine + glyoxylate -> pyruvate + glycine (55% of the activity with L-serine and glyoxylate) [Kendziorek 2008]; L-serine + glyoxylate -> 3-hydroxypyruvate + glycine [Kendziorek 2008]; glycine + 3-hydroxypyruvate <=> glyoxylate + L-serine [Zhang 2013]; glycine + pyruvate <=> glyoxylate + L-alanine [Zhang 2013]; L-alanine + 3-hydroxypyruvate <=> pyruvate + L-serine [Zhang 2013]; L-alanine + glyoxylate <=> pyruvate + glycine [Zhang 2013]; L-asparagine + glyoxylate <=> 2-oxosuccinamate + glycine [Zhang 2013]; L-asparagine + pyruvate <=> 2-oxosuccinamate + L-alanine [Zhang 2013]; L-serine + glyoxylate <=> 3-hydroxypyruvate + glycine [Zhang 2013]; L-serine + pyruvate <=> 3-hydroxypyruvate + L-alanine [Zhang 2013]
Cofactors in Arabidopsis thaliana: pyridoxal 5'-phosphate (PLP, is bound at the active site but is not held in place by covalent interactions) [Liepman 2019]; pyridoxal 5'-phosphate (PLP) [Modde 2017]
Inhibitors (-) in Arabidopsis thaliana: Aminooxyacetate (reacts with the carbonyl group of pyridoxal phosphate, 88% inhibition at 0.01 mM) [Kendziorek 2008]; beta-chloro-L-alanine (reacts with the carbonyl group of pyridoxal phosphate. 53.9% inhibition at 1 mM) [Kendziorek 2008]; p-hydroxymercuribenzoate (the 24.1% decrease in enzyme activity achieved using 1.0 mM inhibitor might be considered to be unspecific) [Kendziorek 2008]
KM in Arabidopsis thaliana: 0.22 mM for pyruvate (at 15.4 mM glycine) [Kendziorek 2008]; 0.5 mM for glyoxalate (at 30 mM L-alanine) [Kendziorek 2008]; 0.57 mM for Hydroxypyruvate (at 15.4 mM glycine) [Kendziorek 2008]; 0.58 mM for L-alanine (at 0.5 mM glyoxylate) [Kendziorek 2008]; 0.91 mM for glyoxylate (at 30 mM serine) [Kendziorek 2008]; 1.25 mM for glycine (at 05 mM pyruvate) [Kendziorek 2008]; 1.25 mM for L-alanine (at 10 mM glyoxylate) [Kendziorek 2008]; 1.53 mM for L-serine (at 0.5 mM glyoxylate) [Kendziorek 2008]; 2.83 mM for glycine (at 0.5 mM hydroxypyruvate) [Kendziorek 2008]; 5 mM for L-serine (at 10 mM glyoxylate) [Kendziorek 2008]; 0.59 mM for glycine (cosubstrate glyoxylate, pH 8.0, 30°C) [Zhang 2013]; 0.87 mM for L-alanine (cosubstrate glyoxylate, pH 8.0, 30°C) [Zhang 2013]; 0.99 mM for L-serine (cosubstrate 3-hydroxypyruvate, pH 8.0, 30°C) [Zhang 2013]; 1.08 mM for L-alanine (cosubstrate 3-hydroxypyruvate, pH 8.0, 30°C) [Zhang 2013]; 1.58 mM for glycine (cosubstrate 3-hydroxypyruvate, pH 8.0, 30°C) [Zhang 2013]; 2.47 mM for L-serine (cosubstrate glyoxylate, pH 8.0, 30°C) [Zhang 2013]; 2.82 mM for L-asparagine (cosubstrate glyoxylate, pH 8.0, 30°C) [Zhang 2013]; 8.41 mM for L-asparagine (cosubstrate 3-hydroxypyruvate, pH 8.0, 30°C) [Zhang 2013]
kcat in Arabidopsis thaliana: 2.86 s-1 for L-alanine (at 10 mM glyoxylate) [Kendziorek 2008]; 6.4 s-1 for L-serine (at 10 mM glyoxylate) [Kendziorek 2008]
Function in Arabidopsis thaliana: physiological function overexpression in Lemna minor results in increased enzymic activity and decreased endogenous serine levels under salt stress, leading to enhanced protection against root abscission, higher maximum quantum yield of photosystem II, increased defense from cell damage as a result of improved cell membrane integrity, a decrease of reactive oxygen species accumulation, and a strengthened antioxidant system [Yang 2013]; in the enzyme crystal, another dimer related by noncrystallographic symmetry makes close interactions to form a tetramer mediated in part by an extra carboxyl-terminal helix conserved in plant homologues of AGT1. Residues Tyr35' and Arg36', entering the active site from the other subunits in the dimer, mediate interactions between AGT and L-serine when used as a substrate. Structural model of AGT1 and structure-function analysis, structure comparisons, detailed overview [Liepman 2019]; physiological function (Arabidopsis thaliana serine:glyoxylate aminotransferase (AGT1) is a multifunctional class IV aminotransferase protein that catalyzes transamination reactions using L-serine, L-alanine, and L-asparagine as amino donors and glyoxylate, pyruvate, and hydroxypyruvate as amino acceptors. AGT1 is a peroxisomal aminotransferase with a central role in photorespiration. This enzyme catalyzes various aminotransferase reactions, including serine:glyoxylate, alanine:glyoxylate, and asparagine:glyoxylate transaminations) [Liepman 2019]; malfunction (elevated SGAT activity through transgenic overexpression of Flaveria pringlei SGAT causes clear changes in metabolism and interferes with photosynthetic CO2 uptake and biomass accumulation of Arabidopsis. The faster serine turnover during photorespiration progressively lowers day-time leaf serine contents and in turn induces the phosphoserine pathway. Transcriptional upregulation of this additional route of serine biosynthesis occurs already during the day but particularly at night, efficiently counteracting night-time serine depletion. Additionally, higher SGAT activity results in an increased use of asparagine as the external donor of amino groups to the photorespiratory pathway but does not alter leaf asparagine content at night. These results suggest leaf SGAT activity needs to be dynamically adjusted to ensure (i) variable flux through the photorespiratory pathway at a minimal consumption of asparagine and (ii) adequate serine levels for other cellular metabolism, phenotype analysis. Impact of excess SGAT activity on the photorespiratory pathway and photorespiratory nitrogen cycling, schematic overview) [Modde 2017]
Function in Arabidopsis thaliana: metabolism (serine:glyoxylate aminotransferase (SGAT) converts glyoxylate and serine to glycine and hydroxypyruvate during photorespiration. Besides this, SGAT operates with several other substrates including asparagine, impact of this enzymatic promiscuity on plant metabolism, particularly photorespiration and serine biosynthesis, overview) [Modde 2017]; physiological function (serine:glyoxylate aminotransferase (SGAT) converts glyoxylate and serine to glycine and hydroxypyruvate during photorespiration. Besides this, SGAT operates with several other substrates including asparagine, impact of this enzymatic promiscuity on plant metabolism, particularly photorespiration and serine biosynthesis, overview) [Modde 2017]
Expression in Arabidopsis thaliana: up-regulated (In the roots of 10-day-old seedlings treated for 2 h with 20 mM Asn, the transcript levels are raised by 2fold. During this treatment, the concentration of Asn in root is raised by ca. 5fold) [Zhang 2013]
Localisation in Arabidopsis thaliana: peroxisome (the C-terminal tripeptide Ser-Arg-Ile (residues 399-401) constitute a type 1 peroxisomal targeting sequence (PTS1)) [Liepman 2019]; peroxisome [Modde 2017]
Source tissue in Arabidopsis thaliana: leaf [Kendziorek 2008, Modde 2017]
Variants in Arabidopsis thaliana: P251L (the sat mutation likely affects the dimer interface near the catalytic site, phenotype overview. The point mutation renders the sat mutant plants lethally stunted when grown in normal atmospheric conditions) [Liepman 2019]; transgenic overexpression of Flaveria pringlei SGAT in Arabidopsis thaliana rosette leaves via transfection with Agrobacterium tumefaciens strain GV3101, quantitative RT-PCR enzyme expression analysis [Modde 2017]
Subunits in Arabidopsis thaliana: dimer (2 * 39800, SDS-PAGE) [Kendziorek 2008]; dimer (crystal structure, enzyme in solution, catalytic enzyme form) [Liepman 2019]; tetramer (in the enzyme crystal, another dimer related by noncrystallographic symmetry makes close interactions to form a tetramer mediated in part by an extra carboxyl-terminal helix conserved in plant homologues of AGT1) [Liepman 2019]
Molecular weight in Arabidopsis thaliana: 39800 Da (2 * 39800, SDS-PAGE) [Kendziorek 2008]; 82400 Da (gel filtration) [Kendziorek 2008]
pH optimum in Arabidopsis thaliana: 9.2 [Kendziorek 2008]
Crystal structure in Arabidopsis thaliana: enzyme in apoform and complexed with L-serine, large, greenish-yellow crystals grow from drops containing equal volumes of 11 mg/ml protein in 0.2 mM PLP, 10% glycerol, and 100 mM Tris-HCl, pH 8.5, and precipitant solution containing 4.1-4.2 M sodium formate, equilibration against the same precipitant, several days, at room temperature, X-ray diffraction structure determination and analysis at 2.2 A and 2.1 A resolution, respectively, modelling [Liepman 2019]
Cloning in Arabidopsis thaliana: expression in Escherichia coli [Zhang 2013]
Application in Arabidopsis thaliana: agriculture overexpression in Lemna minor results in increased enzymic activity and decreased endogenous serine levels under salt stress, leading to enhanced protection against root abscission, higher maximum quantum yield of photosystem II, increased defense from cell damage as a result of improved cell membrane integrity, a decrease of reactive oxygen species accumulation, and a strengthened antioxidant system [Yang 2013]
Names used in Arabidopsis thaliana: serine:glyoxylate aminotransferase [Kendziorek 2008, Liepman 2019, Modde 2017]; SGAT [Kendziorek 2008, Liepman 2019, Modde 2017]; AGT1 [Liepman 2019]; see also EC 2.6.1.44 and 2.6.1.14 [Liepman 2019]; serine:glyoxylate transaminase [Liepman 2019]

Protein in Pisum sativum: pea, cv. Little Marvel [Ireland 1983]
Natural substrates and products in Pisum sativum: L-serine + glyoxylate -> 3-hydroxypyruvate + glycine [Ireland 1983]
Substrates and products in Pisum sativum: L-asparagine + glyoxylate <=> 2-oxosuccinamate + glycine (transamination at 38% the rate of L-serine) [Ireland 1983]; L-serine + 2-oxosuccinamate -> 3-hydroxypyruvate + L-asparagine (poor substrate) [Ireland 1983]; L-serine + glyoxylate <=> 3-hydroxypyruvate + glycine (no activity with Phe, Arg, Val, Trp, Thr, Met) [Ireland 1983]; L-serine + glyoxylate <=> 3-hydroxypyruvate + glycine (reverse reaction at 4-11% the rate of forward reaction) [Ireland 1983]; L-serine + glyoxylate <=> 3-hydroxypyruvate + glycine (preferred substrates) [Ireland 1983]; L-serine + glyoxylate <=> 3-hydroxypyruvate + glycine (no or trace activity with oxaloacetate, 2-oxoglutarate) [Ireland 1983]; L-serine + glyoxylate <=> 3-hydroxypyruvate + glycine (no activity with Tyr, Ile, Pro, Cys, Leu, Asp) [Ireland 1983]; L-serine + glyoxylate <=> 3-hydroxypyruvate + glycine (equilibrium towards glycine production) [Ireland 1983]; L-serine + hydroxypyruvate -> 3-hydroxypyruvate + L-serine (poor substrate) [Ireland 1983]; L-serine + pyruvate <=> 3-hydroxypyruvate + L-alanine (8% of glyoxylate transamination activity) [Ireland 1983]; L-serine + pyruvate <=> 3-hydroxypyruvate + L-alanine (equilibrium towards alanine production) [Ireland 1983]
Cofactors in Pisum sativum: pyridoxal 5'-phosphate (required for activity) [Ireland 1983]; pyridoxal 5'-phosphate (Km-value: 0.0025 mM) [Ireland 1983]
Inhibitors (-) in Pisum sativum: Aminooxyacetate (1 mM, complete inhibition) [Ireland 1983]; glyoxylate (competitive vs. pyruvate) [Ireland 1983]; hydroxylamine (0.1 mM, 97% inhibition, 85% inhibition in the presence of 0.1 mM pyridoxal phosphate) [Ireland 1983]; L-asparagine (competitive vs. serine) [Ireland 1983]; L-serine (competitive vs. asparagine) [Ireland 1983]; pyruvate (competitive vs. glyoxylate) [Ireland 1983]
Ki in Pisum sativum: 0.12 mM for L-serine (pH 8.1, 30°C) [Ireland 1983]; 0.4 mM for glyoxylate (pH 8.1, 30°C) [Ireland 1983]; 3 mM for L-asparagine (pH 8.1, 30°C) [Ireland 1983]; 25 mM for pyruvate (pH 8.1, 30°C) [Ireland 1983]
KM in Pisum sativum: 0.5 mM for L-serine (pH 8.1, 30°C, cosubstrate pyruvate) [Ireland 1983]; 0.6 mM for L-serine (pH 8.1, 30°C, cosubstrate glyoxylate) [Ireland 1983]; 2 mM for pyruvate (pH 8.1, 30°C, cosubstrate L-serine) [Ireland 1983]; 2.5 mM for pyruvate (pH 8.1, 30°C, cosubstrates: L-asparagine, glyoxylate, L-asparagine) [Ireland 1983]; 3.9 mM for L-asparagine (pH 8.1, 30°C, cosubstrate glyoxylate) [Ireland 1983]; 4.5 mM for L-asparagine (pH 8.1, 30°C, cosubstrate pyruvate) [Ireland 1983]; 4.6 mM for glyoxylate (pH 8.1, 30°C, cosubstrate L-serine) [Ireland 1983]
Specific activity in Pisum sativum: 39.3 µmol/min/mg [Ireland 1983]
Localisation in Pisum sativum: peroxisome [Ireland 1983]
Source tissue in Pisum sativum: leaf [Ireland 1983]
Molecular weight in Pisum sativum: 105000 Da (gel filtration) [Ireland 1983]
pH optimum in Pisum sativum: 8.1 [Ireland 1983]
pH range in Pisum sativum: 7.5-9.2 (approx. 50% activity at pH 7.5 and 9.2, no activity below pH 6.7 and above pH 9.9) [Ireland 1983]
Temperature optimum in Pisum sativum: 30 °C (assay at) [Ireland 1983]
Storage in Pisum sativum: 5°C, stable overnight, 20% loss of activity per day on further storage, in 20% ethylene glycol or 15% glycerol, 20% loss of activity within 5 days [Ireland 1983]
Purification in Pisum sativum: pH 5.4, polyethylene glycol 6000, DEAE-Sephadex A25, Sephacryl S-300, partial purification [Ireland 1983]

Protein in Secale cereale: rye [Paszkowski 1991, Paszkowski 1990]; studied in [Paszkowski 1994, Paszkowski 1995]
Reaction and mechanism in Secale cereale: L-serine + glyoxylate = 3-hydroxypyruvate + glycine (ping pong bi bi mechanism) [Paszkowski 1991]
Substrates and products in Secale cereale: L-alanine + glyoxylate -> pyruvate + glycine [Paszkowski 1991]; L-asparagine + glyoxylate -> 2-oxosuccinamate + glycine [Paszkowski 1991]; L-serine + glyoxylate <=> 3-hydroxypyruvate + glycine [Paszkowski 1991]; L-alanine + glyoxylate -> pyruvate + glycine (20% of L-serine transamination activity) [Paszkowski 1990]; L-asparagine + glyoxylate <=> 2-oxosuccinamate + glycine (20% of L-serine transamination actiivty) [Paszkowski 1990]; L-asparagine + hydroxypyruvate -> 2-oxosuccinamate + L-serine (20% of L-serine transamination activity) [Paszkowski 1990]; L-serine + glyoxylate <=> 3-hydroxypyruvate + glycine (reverse reaction at 4-11% the rate of forward reaction) [Paszkowski 1990]; L-serine + pyruvate -> 3-hydroxypyruvate + L-alanine (8% of glyoxylate transamination activity) [Paszkowski 1990]; L-serine + glyoxylate -> 3-hydroxypyruvate + glycine [Paszkowski 1994, Paszkowski 1995]
Cofactors in Secale cereale: pyridoxal 5'-phosphate (required for activity) [Paszkowski 1991]; pyridoxal 5'-phosphate (loosely bound) [Paszkowski 1991]
Inhibitors (-) in Secale cereale: Aminooxyacetate (competitive inhibition) [Paszkowski 1991]; D-serine (competitive inhibition) [Paszkowski 1991]; formaldehyde (glyoxylate protects) [Paszkowski 1991]; glyoxylate (amino acid substrates partially protect) [Paszkowski 1991]; hydroxylamine (0.1 mM, 70% inhibition) [Paszkowski 1991]; Isonicotinic acid hydrazide (0.1 mM, 20% inhibition) [Paszkowski 1991]; SH-group inhibitor [Paszkowski 1991]; glyoxylate (presence of D-serine protects against inhibition) [Paszkowski 1994]; NH4+ [Paszkowski 1994]; NH4Cl (competitive vs. L-serine) [Paszkowski 1994]; not inhibited by 5,5'-dithio-bis(2-nitrobenzoate) [Paszkowski 1995]; N-ethylmaleimide (weak, but significant inhibition) [Paszkowski 1995]; p-hydroxymercuribenzoate (weak but significant inhibition) [Paszkowski 1995]
Ki in Secale cereale: 0.00012 mM for Aminooxyacetate [Paszkowski 1991]; 1.6 mM for D-serine [Paszkowski 1991]; 1 mM for NH4+ [Paszkowski 1994]
KM in Secale cereale: 2.4 mM for L-serine [Paszkowski 1994]
Specific activity in Secale cereale: 53.2 µmol/min/mg [Paszkowski 1990]
Source tissue in Secale cereale: seedling (7 days old) [Paszkowski 1991, Paszkowski 1990]; seedling [Paszkowski 1994, Paszkowski 1995]
Subunits in Secale cereale: dimer (2 * 43000, SDS-PAGE) [Paszkowski 1990]
Molecular weight in Secale cereale: 43000 Da (2 * 43000, SDS-PAGE) [Paszkowski 1990]; 85000-91200 Da (gel filtration) [Paszkowski 1990]
Temperature optimum in Secale cereale: 30 °C (assay at) [Paszkowski 1990]
Stability in Secale cereale: sucrose, pyridoxal phosphate or 2-mercaptoethanol stabilize [Paszkowski 1990]

Protein in Phaseolus vulgaris: kidney bean, cv. Red Kidney [Smith 1973, Carpe 1974]
Reaction and mechanism in Phaseolus vulgaris: L-serine + glyoxylate = 3-hydroxypyruvate + glycine (ping-pong reaction mechanism) [Smith 1973]
Natural substrates and products in Phaseolus vulgaris: L-serine + glyoxylate -> 3-hydroxypyruvate + glycine (involved in glycine metabolism) [Smith 1973, Carpe 1974]
Substrates and products in Phaseolus vulgaris: L-serine + glyoxylate <=> 3-hydroxypyruvate + glycine (preferred substrates) [Smith 1973, Carpe 1974]; L-serine + pyruvate -> 3-hydroxypyruvate + L-alanine [Smith 1973]; L-serine + glyoxylate <=> 3-hydroxypyruvate + glycine (reverse reaction at 4-11% the rate of forward reaction) [Carpe 1974]; L-serine + pyruvate <=> 3-hydroxypyruvate + L-alanine (6% of glyoxylate transamination activity) [Carpe 1974]
Inhibitors (-) in Phaseolus vulgaris: (NH4)2SO4 (0.05 mM, 45% inhibition, 5 mM, complete inhibition) [Smith 1973]; ammonium acetate (0.1 mM, 42% inhibition, 10 mM, complete inhibition) [Smith 1973]; hydroxylamine (0.01 mM, 98% inhibition of serine-glyoxylate transamination) [Smith 1973]; N-ethylmaleimide (1 mM, 41% inhibition) [Smith 1973]; NH4Cl (0.1 mM, 42% inhibition, 10 mM, complete inhibition) [Smith 1973]; p-chloromercuribenzoate (1 mM, 37% inhibition) [Smith 1973]; hydroxylamine (0.01 mM, 85% inhibition of glycin-hydroxypyruvate transamination) [Carpe 1974]; N-ethylmaleimide [Carpe 1974]; NH4Cl (glycine-hydroxypyruvate transamination is only weakly inhibited) [Carpe 1974]; p-hydroxymercuribenzoate [Carpe 1974]
KM in Phaseolus vulgaris: kinetic study [Smith 1973]; 0.39 mM for L-serine (cosubstrate pyruvate) [Smith 1973]; 0.6 mM for glyoxylate (pH 8.0, 30°C, cosubstrate L-serine) [Smith 1973]; 0.71 mM for L-serine (pH 8.0, 30°C, cosubstrate glyoxylate) [Smith 1973]; 0.63 mM for 3-hydroxypyruvate (pH 8.0, 30°C, cosubstrate L-alanine) [Carpe 1974]; 1.1 mM for 3-hydroxypyruvate (pH 8.0, 30°C, cosubstrate glycine) [Carpe 1974]; 11 mM for glycine (pH 8.0, 30°C) [Carpe 1974]; 20 mM for L-alanine (pH 8.0, 30°C) [Carpe 1974]
Specific activity in Phaseolus vulgaris: 6.97 µmol/min/mg [Smith 1973]
Localisation in Phaseolus vulgaris: soluble [Smith 1973]
Source tissue in Phaseolus vulgaris: leaf [Smith 1973, Carpe 1974]
pH optimum in Phaseolus vulgaris: 8.2 [Smith 1973]; 8.5 (substrates L-alanine and 3-hydroxypyruvate) [Carpe 1974]; 9 (substrates glycine and 3-hydroxypyruvate) [Carpe 1974]
Temperature optimum in Phaseolus vulgaris: 30 °C (assay at) [Smith 1973, Carpe 1974]
Purification in Phaseolus vulgaris: DEAE-cellulose, agarose gel, Brushite, Sephadex g-200, partial purification [Smith 1973]

Protein in Methylotuvimicrobium alcaliphilum: sgaA (G4T3S7) [But 2019]
Natural substrates and products in Methylotuvimicrobium alcaliphilum: L-alanine + glyoxylate -> pyruvate + glycine (reaction of alanine-glyoxylate aminotransferase (AGAT), EC 2.6.1.44) [But 2019]; L-serine + 2-oxoglutarate -> 3-hydroxypyruvate + L-glutamate [But 2019]; L-serine + glyoxylate -> 3-hydroxypyruvate + glycine (preferred substrates) [But 2019]; L-serine + pyruvate -> 3-hydroxypyruvate + L-alanine (reaction of serine-pyruvate aminotransferase (SPAT), EC 2.6.1.51) [But 2019]
Cofactors in Methylotuvimicrobium alcaliphilum: pyridoxal 5'-phosphate (PLP) [But 2019]
Inhibitors (-) in Methylotuvimicrobium alcaliphilum: 2-oxoglutarate (2-oxoglutarate at a concentration above 12.5 mM inhibits enzyme Sga20Z in the serine-2-oxoglutarate aminotransferase (SKAT) reaction, but has no effect on the serine-glyoxylate aminotranferase (SGAT) reaction, substrate inhibition) [But 2019]
KM in Methylotuvimicrobium alcaliphilum: 0.089 mM for L-serine (pH 7.5, temperature not specified in the publication, recombinant enzyme, with pyruvate) [But 2019]; 0.24 mM for glyoxylate (pH 7.5, temperature not specified in the publication, recombinant enzyme, with L-serine) [But 2019]; 1 mM for glyoxylate (pH 7.5, temperature not specified in the publication, recombinant enzyme, with L-alanine) [But 2019]; 1.17 mM for L-serine (pH 7.5, temperature not specified in the publication, recombinant enzyme, with 2-oxoglutarate) [But 2019]; 2.6 mM for L-serine (pH 7.5, temperature not specified in the publication, recombinant enzyme, with glyoxylate) [But 2019]; 5 mM for 2-oxoglutarate (pH 7.5, temperature not specified in the publication, recombinant enzyme, with L-serine) [But 2019]; 6 mM for pyruvate (pH 7.5, temperature not specified in the publication, recombinant enzyme, with L-serine) [But 2019]; 14 mM for L-alanine (pH 7.5, temperature not specified in the publication, recombinant enzyme, with glyoxylate) [But 2019]
Function in Methylotuvimicrobium alcaliphilum: evolution (phylogenetic analysis and tree) [But 2019]; malfunction (the disruption of the sga gene in Methylomicrobium alcaliphilum results in retardation of growth rate of the mutant cells and in a prolonged lag-phase after passaging from methane to methanol. In addition, the growth of the mutant strain is accompanied by formaldehyde accumulation in the culture liquid) [But 2019]; metabolism (serine-glyoxylate aminotransferase (Sga) is the indicator enzyme of the serine pathway of assimilation of reduced C1 compounds) [But 2019]; influence of metabolites on the activity of recombinant serineglyoxylate aminotransferase, overview [But 2019]; physiological function (serine-glyoxylate aminotransferase (Sga) is the indicator enzyme of the serine pathway of assimilation of reduced C1 compounds. The Sga enzyme from the methanotroph catalyses the pyridoxal phosphate-dependent transfer of an amino group from serine to glyoxylate and pyruvate. The enzyme also transfers an amino group from serine to 2-oxoglutarate and from alanine to glyoxylate. Enzyme Sga is important in the serine cycle of type I methanotrophs and this pathway might be related to the removal of excess formaldehyde and/or energy regulation) [But 2019]
Variants in Methylotuvimicrobium alcaliphilum: the sga20Z gene is knocked out by the insertion of the kanamycin cassette using double homologous recombination. The growth rate of the DELTAsga strain on methane is significantly lower as compared to the wild-type strain. During growth on methanol, this effect is even more pronounced [But 2019]
Subunits in Methylotuvimicrobium alcaliphilum: homodimer (2 * 40000, SDS-PAGE) [But 2019]
Molecular weight in Methylotuvimicrobium alcaliphilum: 80000 Da (gel filtration) [But 2019]
pH optimum in Methylotuvimicrobium alcaliphilum: 7.5 [But 2019]
Cloning in Methylotuvimicrobium alcaliphilum: DNA and amino acid sequence determination and analysis, phylogenetic analysis, recombinant expression of His-tagged enzyme in Escherichia coli strain Rosetta (DE3) [But 2019]
Purification in Methylotuvimicrobium alcaliphilum: recombinant His-tagged enzyme from Escherichia coli strain Rosetta (DE3) by nickel affinity chromatography [But 2019]
Names used in Methylotuvimicrobium alcaliphilum: see also EC 2.6.1.44 and EC 2.6.1.51 [But 2019]; serine-alpha-ketoglutarate aminotransferase [But 2019]; serine-glyoxylate aminotransferase [But 2019]; Sga [But 2019]; Sga20Z [But 2019]; SGAT [But 2019]; SKAT [But 2019]

References:
[Hagishita 1996a] Hagishita, T.; Yoshida, T.; Izumi, Y.; Mitsunaga, T. Immunological characterization of serine-glyoxylate aminotransferase and hydroxypyruvate reductase from a methylotrophic bacterium, Hyphomicrobium methylovorum GM2 (1996), FEMS Microbiol. Lett., 142, 49-52.
[Smith 1973] Smith, I.K. Purification and characterization of serine:glyoxylate aminotransferase from kidney bean (Phaseolus vulgaris) (1973), Biochim. Biophys. Acta, 321, 156-164.
[Carpe 1974] Carpe, A.I.; Smith, I.K. Serine-glyoxylate aminotransferase from kidney bean (Phaseolus vulgaris). II. The reverse reactions (1974), Biochim. Biophys. Acta, 370, 96-101.
[Ireland 1983] Ireland, R.J.; Joy, K.W. Purification and properties of an asparagine aminotransferase from Pisum sativum leaves (1983), Arch. Biochem. Biophys., 223, 291-296.
[Izumi 1990] Izumi, Y.; Yoshida, T.; Yamada, H. Purification and characterization of serine-glyoxylate aminotransferase from a serine-producing methylotroph, Hyphomicrobium methylovorum GM2 (1990), Eur. J. Biochem., 190, 285-290.
[Paszkowski 1991] Paszkowski, A. Some properties of serine: glyoxylate aminotransferase from rye seedlings (Secale cereale L.) (1991), Acta Biochim. Pol., 38, 437-448.
[Paszkowski 1990] Paszkowski, A.; Niedzielska, A. Serine:glyoxylate aminotransferase from the seedlings of rye (Secale cereale L.) (1990), Acta Biochim. Pol., 37, 277-282.
[Paszkowski 1994] Paszkowski, A. Inhibition of glutamate: glyoxylate and serine: Glyoxylate aminotransferases from rye seedlings (Secale cereale L.) by glyoxylate or glyoxylate in the presence of ammonium ion (1994), Acta Physiol. Plant., 16, 217-223.
[Paszkowski 1995] Paszkowski, A. The hydrosulfide groups of glutamate:glyoxylate and serine:glyoxylate aminotransferases from rye (Secale cereale L.) seedlings (1995), Acta Physiol. Plant., 17, 85-90.
[Hagishita 1996b] Hagishita, T.; Yoshida, T.; Izumi, Y.; Mitsunaga, T. Cloning and expression of the gene for serine-glyoxylate aminotransferase from an obligate methylotroph Hyphomicrobium methylovorum GM2 (1996), Eur. J. Biochem., 241, 1-5.
[Karsten 2001] Karsten, W.E.; Ohshiro, T.; Izumi, Y.; Cook, P.F. Initial velocity, spectral, and pH studies of the serine-glyoxylate aminotransferase from Hyphomicrobiuim methylovorum (2001), Arch. Biochem. Biophys., 388, 267-275.
[Karsten 2002] Karsten, W.E.; Cook, P.F. Detection of intermediates in reactions catalyzed by PLP-dependent enzymes: O-acetylserine sulfhydrylase and serine-glyoxalate aminotransferase (2002), Methods Enzymol., 354, 223-237.
[Karsten 2005] Karsten, W.E.; Ohshiro, T.; Izumi, Y.; Cook, P.F. Reaction of serine-glyoxylate aminotransferase with the alternative substrate ketomalonate indicates rate-limiting protonation of a quinonoid intermediate (2005), Biochemistry, 44, 15930-15936.
[Kendziorek 2008] Kendziorek, M.; Paszkowski, A. Properties of serine:glyoxylate aminotransferase purified from Arabidopsis thaliana leaves (2008), Acta Biochim. Biophys. Sin. (Shanghai), 40, 102-110.
[Karsten 2009] Karsten, W.E.; Cook, P.F. Detection of a gem-diamine and a stable quinonoid intermediate in the reaction catalyzed by serine-glyoxylate aminotransferase from Hyphomicrobium methylovorum (2009), Biochim. Biophys. Acta, 1790, 575-580.
[Zhang 2013] Zhang, Q.; Lee, J.; Pandurangan, S.; Clarke, M.; Pajak, A.; Marsolais, F. Characterization of Arabidopsis serine:glyoxylate aminotransferase, AGT1, as an asparagine aminotransferase (2013), Phytochemistry, 85, 30-35.
[Yang 2013] Yang, L.; Han, H.; Liu, M.; Zuo, Z.; Zhou, K.; Lü, J.; Zhu, Y.; Bai, Y.; Wang, Y. Overexpression of the Arabidopsis photorespiratory pathway gene, serine: glyoxylate aminotransferase (AtAGT1), leads to salt stress tolerance in transgenic duckweed (Lemna minor) (2013), Plant Cell Tissue Organ Cult., 113, 407-416.
[But 2019] But, S.Y.; Egorova, S.V.; Khmelenina, V.N.; Trotsenko, Y.A. Serine-glyoxylate aminotranferases from methanotrophs using different C1-assimilation pathways (2019), Antonie van Leeuwenhoek, 112, 741-751 .
[Liepman 2019] Liepman, A.H.; Vijayalakshmi, J.; Peisach, D.; Hulsebus, B.; Olsen, L.J.; Saper, M.A. Crystal structure Of photorespiratory alanine glyoxylate aminotransferase 1 (AGT1) from Arabidopsis thaliana (2019), Front. Plant Sci., 10, 1229 .
[Modde 2017] Modde, K.; Timm, S.; Florian, A.; Michl, K.; Fernie, A.R.; Bauwe, H. High serine glyoxylate aminotransferase activity lowers leaf daytime serine levels, inducing the phosphoserine pathway in Arabidopsis (2017), J. Exp. Bot., 68, 643-656 .